A compound

[Properties]
Formula: C21H38O4
Exact mass: 354.277
Mol weight: 354.524

The compound described above: Methyl acetyl ricinoleate
KEGG compound C12280

[Cross-references]
CAS: 140-03-4
PubChem: 14424
ChEBI: 31831
NIKKAJI: J3.268I
